# Fructose-1,6-diphosphatase Deficiency (SMP0000562, PW000538)

Organism: Homo sapiens
Category: Metabolite Pathway / Disease

## Summary
Fructose-1,6-bisphosphatase deficiency (FBP1D) is an autosomal recessive inborn error of metabolism (IEM) caused by a mutation in the FBP1 gene which encodes for fructose-1,6-bisphosphatase-1. This enzyme is responsible for catalyzing the conversion of fructose 1,6-bisophosphate into fructose 5-phosphate by removing a phosphate group from it as part of the gluconeogenesis pathway. FBP1D is characterized by hypoglycemia and acidosis after fasting, caused by the impairment of gluconeogenesis. Symptoms can also include hyperventilation. Treatment includes feeding more often with foods enriched with glucose, as well as avoiding foods high in fructose and sucrose, as well as avoiding fasting for longer than overnight. It is estimated that FBP1D affects between 1 in 350,000 and 1 in 900,000 individuals.

## Steps
1. Transport: Phosphate [Endoplasmic Reticulum] => Phosphate [Cytosol]
2. Transport: Malic acid [Mitochondrial Matrix] + Oxoglutaric acid [Mitochondrial Intermembrane Space] => Malic acid [Mitochondrial Intermembrane Space] + Oxoglutaric acid [Mitochondrial Matrix]; transporter: Mitochondrial 2-oxoglutarate/malate carrier protein (SLC25A11)
3. NAD [Mitochondrion] + Malic acid [Mitochondrion] <=> Oxalacetic acid [Cytosol] + Hydrogen Ion [Cytosol] + NADH [Cytosol]; catalyst: Malate dehydrogenase, mitochondrial (MDH2) in Cytosol; EC 1.1.1.37
4. Oxalacetic acid + Guanosine triphosphate <=> Guanosine diphosphate + Carbon dioxide + Phosphoenolpyruvic acid; catalyst: Phosphoenolpyruvate carboxykinase, cytosolic [GTP] (PCK1); EC 4.1.1.32; in Cytosol
5. Transport: Phosphoenolpyruvic acid [Cytosol] => Phosphoenolpyruvic acid [Mitochondrial Matrix]
6. α-D-Glucose <=> β-D-Glucose; catalyst: Aldose 1-epimerase (GALM); EC 5.1.3.3; in Cytosol
7. Adenosine triphosphate + β-D-Glucose => Adenosine diphosphate + β-D-Glucose 6-phosphate; catalyst: Hexokinase-2 (HK2); EC 2.7.1.1; in Cytosol
8. β-D-Glucose 6-phosphate <=> Fructose 6-phosphate; catalyst: Glucose-6-phosphate isomerase (GPI); EC 5.3.1.9; in Cytosol
9. Fructose 6-phosphate <=> Glucose 6-phosphate; catalyst: Glucose-6-phosphate isomerase (GPI); EC 5.3.1.9; in Cytosol
10. Transport: Glucose 6-phosphate [Cytosol] => Glucose 6-phosphate [Endoplasmic Reticulum]; transporter: Glucose-6-phosphate translocase (SLC37A4)
11. Glucose 6-phosphate + Water <=> Phosphate + D-Glucose; catalyst: Glucose-6-phosphatase (G6PC1); EC 3.1.3.9; in Cytosol
12. Transport: D-Glucose [Cytosol] => D-Glucose; transporter: Solute carrier family 2, facilitated glucose transporter member 2 (SLC2A2)
13. Glucose 1-phosphate + Water => Phosphate + D-Glucose; catalyst: Glucose-6-phosphatase (G6PC1); EC 3.1.3.9; in Cytosol
14. Fructose 1,6-bisphosphate + Water => Phosphate + Fructose 6-phosphate; catalyst: Fructose-1,6-bisphosphatase 1 (FBP1); EC 3.1.3.11; in Cytosol
15. Fructose 1,6-bisphosphate <=> Dihydroxyacetone phosphate + D-Glyceraldehyde 3-phosphate; catalyst: Fructose-bisphosphate aldolase A (ALDOA); EC 4.1.2.13; in Cytosol
16. NAD + Phosphoric acid + D-Glyceraldehyde 3-phosphate <=> NADH + Glyceric acid 1,3-biphosphate; catalyst: Glyceraldehyde-3-phosphate dehydrogenase (GAPDH); in Cytosol
17. Glyceric acid 1,3-biphosphate <=> 2,3-Diphosphoglyceric acid; catalyst: Bisphosphoglycerate mutase (BPGM); in Cytosol
18. 2,3-Diphosphoglyceric acid + Water <=> Phosphate + 3-Phosphoglyceric acid; catalyst: Phosphoglycerate mutase 1 (PGAM1); in Cytosol
19. 3-Phosphoglyceric acid <=> 2-Phospho-D-glyceric acid; catalyst: Phosphoglycerate mutase 2 (PGAM2); in Cytosol
20. 2-Phospho-D-glyceric acid <=> Phosphoenolpyruvic acid + Water; catalyst: Alpha-enolase (ENO1); EC 4.2.1.11; in Cytosol
21. Adenosine triphosphate + 3-Phosphoglyceric acid => Adenosine diphosphate + Glyceric acid 1,3-biphosphate; catalyst: Pantothenate kinase 1 (PANK1); EC 2.7.1.33; in Cytosol
22. 2,3-Diphosphoglyceric acid + Water <=> Phosphate + 3-Phosphoglyceric acid; catalyst: Bisphosphoglycerate mutase (BPGM); in Cytosol
23. Dihydroxyacetone phosphate <=> D-Glyceraldehyde 3-phosphate; catalyst: Triosephosphate isomerase (TPI1); EC 5.3.1.1; in Cytosol
24. Glucose 1-phosphate <=> Glucose 6-phosphate; catalyst: Phosphoglucomutase-1 (PGM1); EC 5.4.2.2; in Cytosol
25. NAD + L-Lactic acid <=> Pyruvic acid + Hydrogen Ion + NADH; catalyst: L-lactate dehydrogenase A chain (LDHA); EC 1.1.1.27; in Cytosol
26. Transport: Pyruvic acid [Cytosol] => Pyruvic acid [Mitochondrial Matrix]; transporter: Mitochondrial pyruvate carrier 1 (MPC1)
27. Adenosine triphosphate + Hydrogen carbonate + Pyruvic acid => Adenosine diphosphate + Phosphate + Oxalacetic acid; catalyst: Pyruvate carboxylase, mitochondrial (PC); EC 6.4.1.1; in Mitochondrion
28. Adenosine triphosphate + α-D-Glucose => Glucose 6-phosphate + Adenosine diphosphate; catalyst: Hexokinase-2 (HK2); EC 2.7.1.1; in Cytosol

## Linked pathways
Thiamine Metabolism (SMP0000076) via D-Glyceraldehyde 3-phosphate, Phosphoenolpyruvic acid; Pentose Phosphate Pathway (SMP0000031) via D-Glucose, D-Glyceraldehyde 3-phosphate; Glycerolipid Metabolism (SMP0000039) via D-Glyceraldehyde 3-phosphate, 3-Phosphoglyceric acid; Galactose Metabolism (SMP0000043) via D-Glucose, D-Glyceraldehyde 3-phosphate; Alanine Metabolism (SMP0000055) via Pyruvic acid; Starch and Sucrose Metabolism (SMP0000058) via Glucose 1-phosphate; Aspartate Metabolism (SMP0000067) via Pyruvic acid; Fructose and Mannose Degradation (SMP0000064) via D-Glyceraldehyde 3-phosphate, Fructose 6-phosphate; Pyruvate Metabolism (SMP0000060) via Pyruvic acid; Phenylalanine and Tyrosine Metabolism (SMP0000008) via Phosphoenolpyruvic acid; Tyrosine Metabolism (SMP0000006) via Pyruvic acid; Nucleotide Sugars Metabolism (SMP0000010) via Glucose 1-phosphate; Propanoate Metabolism (SMP0000016) via L-Lactic acid; Pantothenate and CoA Biosynthesis (SMP0000027) via Pyruvic acid

## Proteins
Mitochondrial pyruvate carrier 1 (MPC1, Q9Y5U8); Phosphoglycerate mutase 2 (PGAM2, P15259); Phosphoglycerate mutase 1 (PGAM1, P18669); Bisphosphoglycerate mutase (BPGM, P07738); Glucose-6-phosphatase (G6PC1, P35575); Pyruvate carboxylase, mitochondrial (PC, P11498); Hexokinase-2 (HK2, P52789); Fructose-1,6-bisphosphatase 1 (FBP1, P09467); Glucose-6-phosphate isomerase (GPI, P06744); Glucose-6-phosphate translocase (SLC37A4, O43826); Glyceraldehyde-3-phosphate dehydrogenase (GAPDH, P04406); Aldose 1-epimerase (GALM, Q96C23); Phosphoenolpyruvate carboxykinase, cytosolic [GTP] (PCK1, P35558); Pantothenate kinase 1 (PANK1, Q8TE04); Solute carrier family 2, facilitated glucose transporter member 2 (SLC2A2, P11168); Triosephosphate isomerase (TPI1, P60174); Fructose-bisphosphate aldolase A (ALDOA, P04075); Malate dehydrogenase, mitochondrial (MDH2, P40926); L-lactate dehydrogenase A chain (LDHA, P00338); Alpha-enolase (ENO1, P06733); Phosphoglucomutase-1 (PGM1, P36871); Mitochondrial 2-oxoglutarate/malate carrier protein (SLC25A11, Q02978)

## Metabolites
2,3-Diphosphoglyceric acid; 2-Phospho-D-glyceric acid; 3-Phosphoglyceric acid; Adenosine diphosphate; Adenosine triphosphate; Carbon dioxide; D-Glucose; D-Glyceraldehyde 3-phosphate; Dihydroxyacetone phosphate; Fructose 1,6-bisphosphate; Fructose 6-phosphate; Glucose 1-phosphate; Glucose 6-phosphate; Glyceric acid 1,3-biphosphate; Guanosine diphosphate; Guanosine triphosphate; Hydrogen Ion; Hydrogen carbonate; L-Lactic acid; Malic acid; NAD; NADH; Oxalacetic acid; Oxoglutaric acid; Phosphate; Phosphoenolpyruvic acid; Phosphoric acid; Pyruvic acid; Water; α-D-Glucose; β-D-Glucose; β-D-Glucose 6-phosphate

## References
PMID 24007283, PMID 2347355, PMID 8622607, PMID 28420223, PMID 12754525, PMID 17403374, PMID 15744310, PMID 17609368, PMID 17347648, PMID 18036349, PMID 16679291, PMID 17646210, PMID 30589893, PMID 3399500